References for The Ethane-modified DNA NanoPore (ED-NP) Family (TC 1.D.329)

Li, Y., X. Chen, C. Lv, and Y. Cheng. (2023). Ethane groups modified DNA nanopores to prolong the dwell time on live cell membranes for transmembrane transport. Front Chem 11: 1148699.